Ubiquitin carboxyl-terminal hydrolase 8 (gene USP8, UniProt P40818, HMDBP10136, locus 15q21.2); also called Deubiquitinating enzyme 8, Ubiquitin isopeptidase Y, Ubiquitin thiolesterase 8, Ubiquitin-specific-processing protease 8, hUBPy

Organism: Homo sapiens
Type: enzyme
EC: 3.4.19.12
Location: Cell membrane; Nucleus; Cytoplasm; Peripheral membrane protein; Peripheral membrane protein; Endosome membrane
General function: Involved in ubiquitin thiolesterase activity
Specific function: Hydrolase that can remove conjugated ubiquitin from proteins and therefore plays an important regulatory role at the level of protein turnover by preventing degradation. Converts both 'Lys-48' an 'Lys-63'-linked ubiquitin chains. Catalytic activity is enhanced in the M phase. Involved in cell proliferation. Required to enter into S phase in response to serum stimulation. May regulate T-cell anergy mediated by RNF128 via the formation of a complex containing RNF128 and OTUB1. Probably regulates the stability of STAM2 and RASGRF1. Regulates endosomal ubiquitin dynamics, cargo sorting, membrane traffic at early endosomes, and maintenance of ESCRT-0 stability. The level of protein ubiquitination on endosomes is essential for maintaining the morphology of the organelle. Deubiquitinates EPS15 and controles tyrosine kinase stability. Removes conjugated ubiquitin from EGFR thus regulating EGFR degradation and downstream MAPK signaling. Involved in acrosome biogenesis through interaction with the spermatid ESCRT-0 complex and microtubules
Domains: Rhodanese (PF00581), UCH (PF00443), DUF1873 (PF08969)

Associated metabolites
Water

Gene Ontology
Function: ubiquitin thiolesterase activity; thiolester hydrolase activity; hydrolase activity; catalytic activity; hydrolase activity, acting on ester bonds
Process: cellular macromolecule catabolic process; modification-dependent macromolecule catabolic process; modification-dependent protein catabolic process; ubiquitin-dependent protein catabolic process; macromolecule catabolic process; catabolic process; metabolic process

References
PMID 15489334, PMID 18669648, PMID 19690332, PMID 17924679, PMID 19413330, PMID 17974005, PMID 7584044, PMID 9628861, PMID 16520378, PMID 17711858, PMID 19427866, PMID 19129480, PMID 17035239